decylhomocitrate synthase
EC 2.3.3.4
Class: Transferases > Acyltransferases > Acyl groups converted into alkyl groups on transfer
Systematic name: dodecanoyl-CoA:2-oxoglutarate C-dodecanoyltransferase (thioester-hydrolysing, 1-carboxyundecyl-forming)
Also called: 2-decylhomocitrate synthase; 3-hydroxytetradecane-1,3,4-tricarboxylate 2-oxoglutarate-lyase (CoA-acylating)

Reaction:
  dodecanoyl-CoA + H2O + 2-oxoglutarate = (3S,4S)-3-hydroxytetradecane-1,3,4-tricarboxylate + CoA

Reactions in KEGG:
  (3S,4S)-3-Hydroxytetradecane-1,3,4-tricarboxylate + CoA <=> Lauroyl-CoA + H2O + 2-Oxoglutarate (R03859)

Substrates:
  dodecanoyl-CoA; H2O; 2-oxoglutarate

Products:
  (3S,4S)-3-hydroxytetradecane-1,3,4-tricarboxylate; CoA

Comment:
  Decanoyl-CoA can act instead of dodecanoyl-CoA, but 2-oxoglutarate cannot be replaced by oxaloacetate or pyruvate.

History:
  EC 2.3.3.4 created 1976 as EC 4.1.3.29, transferred 2002 to EC 2.3.3.4

References:
  Mahlen A. Purification and some properties of 2-decylhomocitrate synthase from Penicillium spiculisporum. Eur J Biochem 38:32-9 (1973) PMID:4774124
  Brandage S et al. Absolute configuration and enantiospecific synthesis of spiculisporic acid. Acta Chem Scand 38B:837-844 (1984)
